Organism: Escherichia coli O9:H4 (strain HS)

Member: tRNA (guanine-N(7)-)-methyltransferase, gene trmB (EcHS_A3121), UniProt A8A4A3, EC 2.1.1.33
  guanosine(46) in tRNA + S-adenosyl-L-methionine = N(7)-methylguanosine(46) in tRNA + S-adenosyl-L-homocysteine [RHEA:42708]
  Evidence for the pathway: by sequence model

Pathway: N(7)-methylguanine-tRNA biosynthesis (trna modification) in Escherichia coli O9:H4 (strain HS).
